Reaction: Acetyl-CoA + L-Homoserine <-> Coenzyme A + O-Acetyl-L-homoserine (SABIO-RK)
Pathways: Cysteine and methionine metabolism; Metabolic pathways; Sulfur metabolism
KEGG Reaction: R01776

Acinetobacter baylyi: homoserine O-acetyltransferase (EC 2.3.1.31), metXS (Q6FEQ3). Source: Parallel evolution of non- homologous isofunctional enzymes in methionine biosynthesis (PMID 28581482).
  L-Homoserine + Acetyl-CoA => Coenzyme A + O-Acetyl-L-homoserine
  values for mutant MetX R323L, 25.0 °C: Km(Acetyl-CoA) 0.003984 M, Km(L-Homoserine) 0.001096 M, kcat(Acetyl-CoA) 6.85 s^-1, kcat(L-Homoserine) 6.85 s^-1, kcat/Km(L-Homoserine) 6200 M^-1 s^-1, kcat/Km(Acetyl-CoA) 1700 M^-1 s^-1
Haemophilus influenzae: homoserine O-acetyltransferase (EC 2.3.1.31), metXA (P45131). Source: Parallel evolution of non- homologous isofunctional enzymes in methionine biosynthesis (PMID 28581482).
  L-Homoserine + Acetyl-CoA => O-Acetyl-L-homoserine + Coenzyme A; recombinant; 25 °C; kcat/Km(Acetyl-CoA) 8500 M^-1 s^-1, kcat 5 ± 0.76 s^-1, Km(L-Homoserine) 0.00057 ± 0.00014 M, kcat/Km(L-Homoserine) 8700 M^-1 s^-1, Km(Acetyl-CoA) 0.000586 ± 0.00014 M
Leptospira interrogans: homoserine O-acetyltransferase (EC 2.3.1.31), metXA (Q8F4I0). Source: Crystal structure of homoserine O-acetyltransferase from Leptospira interrogans (PMID 17927957).
  Acetyl-CoA + L-Homoserine => O-Acetyl-L-homoserine + Coenzyme A; rate law Ping Pong; recombinant; pH 7.5, 30 °C; concentration(L-Homoserine) 0 to 0.01 M, Km(Acetyl-CoA) 0.00095 M, Km(L-Homoserine) 0.0016 M
Saccharomyces cerevisiae: homoserine O-acetyltransferase (EC 2.3.1.31), MET2 (P08465). Source: Partial purification and some properties of homoserine O-acetyltransferase of a methionine auxotroph of Saccharomyces cerevisiae (PMID 3301801).
  Acetyl-CoA + L-Homoserine => O-Acetyl-L-homoserine + Coenzyme A
  Acetyl-CoA + L-Homoserine => Coenzyme A + O-Acetyl-L-homoserine
  values for mutant thiosulfate deficient, requiring methionine, pH 7.5, 30.0 °C: Km(Acetyl-CoA) 2.7e-05 M, Km(L-Homoserine) 0.001 M